Gm15290 PMID:28943435
GO-CAM causal activity model. Organism: Mus musculus.

Activities:
1. activity of Gm15290 [mutant phenotype: PMID 28943435]
   is causally upstream of or within, positive effect (+) fat cell differentiation [mutant phenotype: PMID 28943435]
2. activity of Gm15290 [mutant phenotype: PMID 28943435]
   is causally upstream of or within, positive effect (+) gene expression [mutant phenotype: PMID 28943435] (upregulating adipogenic genes including PPARg, C/EBPa, and aP2)
3. activity of Gm15290 [mutant phenotype: PMID 28943435]
   is causally upstream of or within, positive effect (+) adipose tissue development [mutant phenotype: PMID 28943435]
4. miRNA binding, enabled by Gm15290 [direct assay: PMID 28943435]
   input: Mir27b [PMID 28943435]
5. RNA binding, enabled by Mir27b [direct assay: PMID 28943435]
   input: Gm15290 [PMID 28943435]
Other statements:
- Gm15290
- fat cell differentiation
- gene expression
- molecular_function

Gene products: Gm15290, Mir27b